laccase
KEGG ortholog K05909
EC: 1.10.3.2

Functional classification
  KEGG Orthology (KO) > Not Included in Pathway or Brite > Unclassified: metabolism > Enzymes with EC numbers
  Enzymes > 1. Oxidoreductases > 1.10  Acting on diphenols and related substances as donors > 1.10.3  With oxygen as acceptor > 1.10.3.2  laccase

Genes in model organisms
  Arabidopsis thaliana (thale cress): LAC1, LAC2, LAC3, IRX12, LAC5, LAC6, LAC7, LAC8, AT5G01050, LAC10, LAC11, LAC12, LAC13, LAC14, TT10, LAC16, LAC17
  Oryza sativa japonica (Japanese rice): 107276196, 107276446, 107276614, 136353932, LAC7, 4324803, LAC4, 4327501, B1088C09.5, LAC10, 4332551, 4339001, 4339003, 4339004, LAC15, 4349566, LAC18, LAC19, LAC20, LAC21, LAC23, 4351911, LAC24, 4351917, 9269325, 9269875, 9272497

References
  Cai X et al. Mutant identification and characterization of the laccase gene family in Arabidopsis. J Exp Bot 57:2563-9 (2006) doi:10.1093/jxb/erl022
